Organism: Homo sapiens
Source: DisGeNet, disease

Members (12):
- ACVR2A, ARID1A, BAX, BRAF, HDAC2, MSH3, MSH6, MTHFR, SETD2, TARBP2, TGFBR2, XPO5

Category: Microsatellite Instability